Organism: Drosophila melanogaster

Ligands in cell-cell communication lists:
DIP-beta: listed by FlyPhoneDB2; other; high rank; annotation
DIP-gamma: listed by FlyPhoneDB2; other; high rank; annotation

Receptor: dpr15